Candidate Homo sapiens genes, from OCR of the figure and alias matching: MTOR, FAS, ATM

Caption: The proposed mechanism of action of CB in ICC cells. CB treatment induces DNA damage and activates ATM and AKT. Activated ATM increases p-CHK2-T68 and p-p53-S15, which promotes the expression of FAS, DR4 and DR5 and triggers cell apoptosis. Activated AKT, meanwhile, promotes cell survival by activating mTOR and its downstream signaling pathway. However, the tumor cells underwent apoptosis after CB treatment due to the predominant activation of the ATM/CHK2/p53 apoptotic pathway.
Paper: Phosphoproteomics reveals that cinobufotalin promotes intrahepatic cholangiocarcinoma cell apoptosis by activating the ATM/CHK2/p53 signaling pathway. Zhili Xia, et al. Front Oncol. 2022;12:982961. PMC9523695, F6
Pathway figure: Phosphoproteomics reveals that cinobufotalin promotes intrahepatic cholangiocarcinoma cell apoptosis by activating the ATM/CHK2/p53 signaling pathway
